Activation, NADPH Oxidase
Key event 1174, AOP-Wiki

Level of organisation: Molecular
Cell type: eukaryotic cell
Component: process signaling (GO:0023052), object NADPH Oxidase (D019255), action increased
Downstream events: Increase, Reactive oxygen species

Part of:
- NADPH oxidase and P38 MAPK activation leading to reproductive failure in Caenorhabditis elegans (AOP 207, as molecular initiating event)
- Calcineurin inhibitor induced nephrotoxicity leading to kidney failure (AOP 622, as key event)